# TRPC6
Organism: Homo sapiens
Identifier: Q9Y210
Protein name: Short transient receptor potential channel 6

Regulation collected from pathway and interaction resources:
1. PRKG1 (cGMP-dependent protein kinase 1) inhibits TRPC6 [KEGG, PhosphoSite, REACH, SIGNOR, Sparser, TRIP, iPTMnet, phosphoELM; PMID 21402151, 19961855, 18617565, 24740790]
2. TRPC1 (Short transient receptor potential channel 1) inhibits TRPC6 [TRIP; PMID 12857742, 16418302, 18191041, 20660561]
3. CALM1 (Calmodulin-1) activates TRPC6 [TRIP; PMID 12379180, 15994335, 19932145]
4. CALM2 (Calmodulin-2) activates TRPC6 [TRIP; PMID 12379180, 15994335, 19932145]
5. CALM3 (Calmodulin-3) activates TRPC6 [TRIP; PMID 12379180, 15994335, 19932145]
6. FYN (Tyrosine-protein kinase Fyn) activates TRPC6 [HPRD, PhosphoPoint, SIGNOR, SPIKE, TRIP; PMID 14761972, 21471003, 16713569]
7. PRKACA (cAMP-dependent protein kinase catalytic subunit alpha) acts on TRPC6 [PhosphoSite, TRIP; PMID 19961855, 23645677, 22001259]
8. TRPC5 (Short transient receptor potential channel 5) inhibits TRPC6 [TRIP; PMID 12857742, 18356201, 20660561]
9. MX1 (Interferon-induced GTP-binding protein Mx1) activates TRPC6 [HPRD, Lit-BM-17, SPIKE, TRIP, Wang; PMID 15757897, 17145710]
10. NPHS1 (Nephrin) activates TRPC6 [TRIP, Wang; PMID 15924139, 22155451]
11. SRC (Proto-oncogene tyrosine-protein kinase Src) activates TRPC6 [HPRD, PhosphoPoint, REACH, SIGNOR, TRIP; PMID 14761972, 21471003]
12. CDK5 (Cyclin-dependent kinase 5) acts on TRPC6 [PhosphoSite; PMID 28877958]
13. NPHS2 (Podocin) activates TRPC6 [TRIP, Wang; PMID 15924139]
14. RNF24 (RING finger protein 24) inhibits TRPC6 [Lit-BM-17, TRIP; PMID 17850865]
15. SNF8 (Vacuolar-sorting protein SNF8) activates TRPC6 [TRIP; PMID 23171048]
16. Signalling regulators without a cited paper, each activates TRPC6: AVP, GNA11, GNA14, GNA15, GNAQ, KIRREL1, MAPK8 [Wang]
17. NFKB1 complex represses transcription of TRPC6 [ExTRI, NTNU.Curated; PMID 23525112]
18. NFKB1+NFKB2 complex represses transcription of TRPC6 [ExTRI, NTNU.Curated; PMID 23525112]
19. NFKB1+REL complex represses transcription of TRPC6 [ExTRI, NTNU.Curated; PMID 23525112]
20. NFKB1+RELA complex represses transcription of TRPC6 [ExTRI, NTNU.Curated; PMID 23525112]
21. NFKB1+RELB complex represses transcription of TRPC6 [ExTRI, NTNU.Curated; PMID 23525112]
22. NFKB2 complex represses transcription of TRPC6 [ExTRI, NTNU.Curated; PMID 23525112]
23. NFKB2+REL complex represses transcription of TRPC6 [ExTRI, NTNU.Curated; PMID 23525112]
24. NFKB2+RELA complex represses transcription of TRPC6 [ExTRI, NTNU.Curated; PMID 23525112]
25. NFKB2+RELB complex represses transcription of TRPC6 [ExTRI, NTNU.Curated; PMID 23525112]
26. REL complex represses transcription of TRPC6 [ExTRI, NTNU.Curated; PMID 23525112]
27. RELA (Transcription factor p65) represses transcription of TRPC6 [ExTRI, NTNU.Curated; PMID 23525112]
28. RELA complex represses transcription of TRPC6 [ExTRI, NTNU.Curated; PMID 23525112]
29. RELA+RELB complex represses transcription of TRPC6 [ExTRI, NTNU.Curated; PMID 23525112]
30. RELB complex represses transcription of TRPC6 [ExTRI, NTNU.Curated; PMID 23525112]
31. REL+RELA complex represses transcription of TRPC6 [ExTRI, NTNU.Curated; PMID 23525112]
32. REL+RELB complex represses transcription of TRPC6 [ExTRI, NTNU.Curated; PMID 23525112]
33. SRF (Serum response factor) induces transcription of TRPC6 [ExTRI, NTNU.Curated; PMID 23022034]
34. Transcription factors without a cited paper, each regulates transcription of TRPC6: NFATC4 [HOCOMOCO, KEGG, DoRothEA confidence C]
35. Phosphorylation at Ser14 by CDK5 [PhosphoSite]
36. Phosphorylation at Tyr31 by SRC [REACH, SIGNOR; PMID 21471003]
37. Phosphorylation at Thr70 by PRKG1 [PhosphoSite, SIGNOR, Sparser, phosphoELM; PMID 21402151, 19961855]; PRKACA [PhosphoSite]
38. Phosphorylation at Ser322 by PRKG1 [PhosphoSite, REACH, SIGNOR; PMID 21402151, 19961855]
39. Binding partners, no direction known: ITPR3 [HINT, HPRD; PMID 10611319, 11290752]; NFATC1 [KEGG]; ORAI1 [HPRD, TRIP; PMID 17360584, 19260825]; TRPC3 [HPRD, Lit-BM-17, TRIP; PMID 12032305, 12377790, 15623527, 16270640, 19074769, 19260825, 19689790, 20351294]; TRPC6 [HINT, HPRD, Lit-BM-17; PMID 12032305, 29700422, 32149605, 35051376]

Intercellular roles and location: intracellular, ion channel, plasma membrane, receptor, transmembrane, transporter
SIGNOR pathways: Focal segmental glomerulosclerosis